Infantile Refsum Disease (disorder)
Organism: Homo sapiens
Source: DisGeNet, disease

Members (13):
PEX1, PEX10, PEX11B, PEX12, PEX13, PEX14, PEX16, PEX19, PEX2, PEX26, PEX3, PEX5, PEX6